RHEA:36451: glycyl-L-glutamate(out) + ATP + H2O = glycyl-L-glutamate(in) + ADP + phosphate + H(+)

Left side:
- glycyl-L-glutamate [Gly-Glu(1−)] (outside): CHEBI:73784; formula C7H11N2O5, charge -1; SMILES [NH3+]CC(=O)N[C@@H](CCC(=O)[O-])C(=O)[O-]
- ATP [ATP(4−)]: CHEBI:30616; formula C10H12N5O13P3, charge -4; SMILES Nc1ncnc2c1ncn2[C@@H]1O[C@H](COP(=O)([O-])OP(=O)([O-])OP(=O)([O-])[O-])[C@@H](O)[C@H]1O
- H2O [water]: CHEBI:15377; formula H2O, charge 0; SMILES O
Right side:
- glycyl-L-glutamate [Gly-Glu(1−)] (inside): CHEBI:73784; formula C7H11N2O5, charge -1; SMILES [NH3+]CC(=O)N[C@@H](CCC(=O)[O-])C(=O)[O-]
- ADP [ADP(3−)]: CHEBI:456216; formula C10H12N5O10P2, charge -3; SMILES Nc1ncnc2c1ncn2[C@@H]1O[C@H](COP(=O)([O-])OP(=O)([O-])[O-])[C@@H](O)[C@H]1O
- phosphate [hydrogenphosphate]: CHEBI:43474; formula HO4P, charge -2; SMILES O=P([O-])([O-])O
- H(+) [hydron]: CHEBI:15378; formula H, charge 1; SMILES [H+]
Reaction SMILES (left to right): [NH3+]CC(=O)N[C@@H](CCC(=O)[O-])C(=O)[O-].NC1=NC=NC2=C1N=CN2[C@@H]1O[C@H](COP(=O)([O-])OP(=O)([O-])OP(=O)([O-])[O-])[C@@H](O)[C@H]1O.[H]O[H]>>[NH3+]CC(=O)N[C@@H](CCC(=O)[O-])C(=O)[O-].NC1=NC=NC2=C1N=CN2[C@@H]1O[C@H](COP(=O)([O-])OP(=O)([O-])[O-])[C@@H](O)[C@H]1O.O=P([O-])([O-])O.[H+]
Status: approved, transport across a membrane, chemically balanced.

Literature: PMID:18667554
